Pathway figure: Simplified representation of the biosynthetic pathway of anthocyanins
Paper: Loss-of-function mutations affecting a specific Glycine max R2R3 MYB transcription factor result in brown hilum and brown seed coats. Jason D Gillman, et al. BMC Plant Biol. 2011;11:155-155. PMC3229458, Figure 1

Caption: Simplified representation of the biosynthetic pathway of anthocyanins. Enzymes are indicated by bold text, intermediates are indicated by plain text, and gene locus designations are in italics. Enzymes are abbreviated as follows: 4-coumarate: CoA ligase (4CL), Anthocyanin Reductase (ANR), Chalcone Synthase (CHS, Inhibitor locus), Chalcone Isomerase (CHI), cinnamic acid 4-hydroxylase (C4H), Dihydroxyflavone Reductase (DFR), Flavanone 3-Hydroxylase (F3H, Wp), Flavonoid 5' 3' Hydroxylase (F3'5'H, W1), Flavonoid 3' Hydroxylase (F3'H, Tawny) Leucoanthocyanidin Reductase (LAR), Phenylalanine Ammonia-Lyase (PAL). The chemical structures to the right of the pathway correspond to eriodictyol, dihydroquercetin, leucocyanidin, cyanidin, and cyanidin-3-glucoside (from top to bottom, respectively).
